RAB11A -ZFYVE27 complex
Homo sapiens, CORUM

Protrudin is a membrane protein that regulates polarized vesicular trafficking in neurons (PMID:24668814). It serves as an adaptor molecule that connects KIF5 and its cargoes in vesicular transport during process formation. Protrudin facilitated the interaction of KIF5 with Rab11, VAP-A and -B, Surf4, and RTN3, suggesting that protrudin serves as an adaptor protein and that the protrudin-KIF5 complex contributes to the transport of these proteins in neurons. Coimmunoprecipitation experiments in HeLa revealed that protrudin also associated with GDP-Rab11a and GDP-Rab11b to similar extents.

Synonyms: RAB11A-SPG33 complex; Protrudin-RAB11 complex
Functions: endoplasmic reticulum; vesicle-mediated transport
Disease: The protrudin gene (ZFYVE27) is mutated in a subset of individuals with hereditary spastic paraplegia (HSP), and protrudin is therefore also referred to as spastic paraplegia 33 (SPG33). It is suggested that protrudin contributes to the regulation of ER morphology and function, and that its deregulation by mutation is a causative defect in HSP (PMID:24668814).
Cell line: HeLa cells
Purification: coimmunoprecipitation
Reference: PMID 21976701

Subunits (2):
- ZFYVE27 (zinc finger FYVE-type containing 27): Protrudin
- RAB11A (RAB11A, member RAS oncogene family): Ras-related protein Rab-11A
